Olfr1178 (MGI:MGI:3031012)
Organism: Mus musculus
Type: Gene Ontology causal activity model

Annotated activities:
- Or4p7 acts causally upstream of or within G protein-coupled receptor signaling pathway [PMID 14611657]
- Or4p7 acts causally upstream of or within sensory perception of smell [PMID 14611657]
- Or4p7 has olfactory receptor activity [PMID 14611657]
Other statements:
- Or4p7 (located in membrane) [PMID 14611657]